MNXR204559: reaction in the MetaNetX namespace

Reaction: 2,2-Difluorodeoxyuridine + NH4(+) = gemcitabine + H(+) + H2O
Mass and charge balanced.
Compounds:
- 2,2-Difluorodeoxyuridine (MNXM1560587; vmhM:dfduri), C9H10F2N2O5, charge 0, SMILES O=C1N=C(O)C=CN1[C@@H]1O[C@H](CO)C(O)C1(F)F
- NH4(+) (MNXM729302; chebi:28938), H4N, charge 1, SMILES [H][N+]([H])([H])[H]
- gemcitabine (MNXM18032; chebi:175901), C9H11F2N3O4, charge 0, SMILES NC1=NC(=O)N([C@@H]2O[C@H](CO)[C@@H](O)C2(F)F)C=C1
- H(+) (MNXM1; mnx:PROTON), H, charge 1, SMILES [H+]
- H2O (WATER; mnx:WATER), H2O, charge 0, SMILES [H]O[H]

The same reaction in each source database:
- VMH DFDCYTDD: h + Water + Gemcitabine => Ammonium + 2,2-Difluorodeoxyuridine
- VMH DFDCYTDDepp: Water + h + Gemcitabine => 2,2-Difluorodeoxyuridine + Ammonium
